L-fucose degradation in Streptococcus pneumoniae serotype 2 (strain D39 / NCTC 7466)

Class: Carbohydrate degradation

Sub-pathway: L-lactaldehyde and glycerone phosphate from L-fucose
Step 1 of 3: L-fucose isomerase, gene fucI (SPD_1986), UniProt Q04I16, EC 5.3.1.25
  L-fucose = L-fuculose [RHEA:17233]
  Cofactors: Mn(2+)
  Location: Cytoplasm
  Evidence for the pathway: by sequence model
